Regulated operon: ytaB
Species: Bacillus subtilis 168
Database: DBTBS 4.1

Genes
Genes Synonyms Direction Genome position Function COG ID
ytaB
+ 3163237..3163704 COG3476T

Operon evidence: Genome analysis; downstream genes are on the opposite strand
Reference: Lapidus A, et al. (1997), Genbank AF008220

Promoters

No Data

Terminator

Terminator sequence Absolute position Position from stop codon Free energy [kcal/mol] Downstream of
AAAAAGCCGCTTATACAGCGGCTTTTTCACATCATCG
     >>>>>>     <<<<<<
3163714..3163730
10..26
-11.7
ytaB
